Pathway: Polyketide biosynthesis
Organism: Fusarium langsethiae

Class: Polyketide biosynthesis

Member: Terpene cyclase DEP1, gene DEP1, UniProt A0A0N0DCA4, EC 5.4.99.-
  Location: Membrane; Multi-pass membrane protein
  Function: Part of the gene cluster that mediates the biosynthesis of depudecin, a highly oxidized eleven-carbon linear polyketide that acts as a histone deacetylase (HDAC) inhibitor and makes a small contribution to pathogenesis (PubMed:19737099, PubMed:28460114). The reducing polyketide synthase DEP5 is the central enzyme in depudecin biosynthesis by yielding the backbone polyketide chain (PubMed:19737099). The monooxygenases DEP2 and DEP4, as well as the uncharacterized protein DEP1, then act as tailoring enzymes to modify the intermediate polyketide chain into depudecin (PubMed:19737099).
  Evidence for the pathway: curator inference (PMID:28460114)
Member: FAD-dependent monooxygenase DEP2, gene DEP2, UniProt A0A0N0DCA8, EC 1.-.-.-
  Cofactors: FAD
  Location: Membrane; Single-pass type I membrane protein
  Function: Part of the gene cluster that mediates the biosynthesis of depudecin, a highly oxidized eleven-carbon linear polyketide that acts as a histone deacetylase (HDAC) inhibitor and makes a small contribution to pathogenesis (PubMed:19737099, PubMed:28460114). The reducing polyketide synthase DEP5 is the central enzyme in depudecin biosynthesis by yielding the backbone polyketide chain (PubMed:19737099). The monooxygenases DEP2 and DEP4, as well as the uncharacterized protein DEP1, then act as tailoring enzymes to modify the intermediate polyketide chain into depudecin (PubMed:19737099).
  Evidence for the pathway: curator inference (PMID:28460114)
Member: FAD-dependent monooxygenase DEP4, gene DEP4, UniProt A0A0M9ER62, EC 1.-.-.-
  Cofactors: FAD
  Function: Part of the gene cluster that mediates the biosynthesis of depudecin, a highly oxidized eleven-carbon linear polyketide that acts as a histone deacetylase (HDAC) inhibitor and makes a small contribution to pathogenesis (PubMed:19737099, PubMed:28460114). The reducing polyketide synthase DEP5 is the central enzyme in depudecin biosynthesis by yielding the backbone polyketide chain (PubMed:19737099). The monooxygenases DEP2 and DEP4, as well as the uncharacterized protein DEP1, then act as tailoring enzymes to modify the intermediate polyketide chain into depudecin (PubMed:19737099).
  Evidence for the pathway: curator inference (PMID:28460114)
Member: Reducing polyketide synthase DEP5, gene DEP5, UniProt A0A0N0DCA3, EC 2.3.1.-
  Function: Part of the gene cluster that mediates the biosynthesis of depudecin, a highly oxidized eleven-carbon linear polyketide that acts as a histone deacetylase (HDAC) inhibitor and makes a small contribution to pathogenesis (PubMed:19737099, PubMed:28460114). The reducing polyketide synthase DEP5 is the central enzyme in depudecin biosynthesis by yielding the backbone polyketide chain (PubMed:19737099). The monooxygenases DEP2 and DEP4, as well as the uncharacterized protein DEP1, then act as tailoring enzymes to modify the intermediate polyketide chain into depudecin (PubMed:19737099).
  Evidence for the pathway: curator inference (PMID:28460114)
